AMP biosynthesis via de novo pathway in Lactobacillus gasseri (strain ATCC 33323 / DSM 20243 / BCRC 14619 / CIP 102991 / JCM 1131 / KCTC 3163 / NCIMB 11718 / NCTC 13722 / AM63)

Class: Purine metabolism

Sub-pathway: AMP from IMP
Step 1 of 2: Adenylosuccinate synthetase, gene purA (LGAS_0390), UniProt Q045S7, EC 6.3.4.4
  IMP + L-aspartate + GTP = N(6)-(1,2-dicarboxyethyl)-AMP + GDP + phosphate + 2 H(+) [RHEA:15753]
  Cofactors: Mg(2+)
  Location: Cytoplasm
  Function: Plays an important role in the de novo pathway of purine nucleotide biosynthesis. Catalyzes the first committed step in the biosynthesis of AMP from IMP.
  Evidence for the pathway: by sequence model
